Pathway: oxidative phosphorylation
Organism: Pongo pygmaeus (Bornean orangutan)

Class: Energy metabolism

Member: Cytochrome c oxidase subunit 4 isoform 1, mitochondrial, gene COX4I1, UniProt O46579
  Location: Mitochondrion inner membrane; Single-pass membrane protein
  Function: Component of the cytochrome c oxidase, the last enzyme in the mitochondrial electron transport chain which drives oxidative phosphorylation. The respiratory chain contains 3 multisubunit complexes succinate dehydrogenase (complex II, CII), ubiquinol-cytochrome c oxidoreductase (cytochrome b-c1 complex, complex III, CIII) and cytochrome c oxidase (complex IV, CIV), that cooperate to transfer electrons derived from NADH and succinate to molecular oxygen, creating an electrochemical gradient over the inner membrane that drives transmembrane transport and the ATP synthase. Cytochrome c oxidase is the component of the respiratory chain that catalyzes the reduction of oxygen to water. Electrons originating from reduced cytochrome c in the intermembrane space (IMS) are transferred via the dinuclear copper A center (CU(A)) of subunit 2 and heme A of subunit 1 to the active site in subunit 1, a binuclear center (BNC) formed by heme A3 and copper B (CU(B)). The BNC reduces molecular oxygen to 2 water molecules using 4 electrons from cytochrome c in the IMS and 4 protons from the mitochondrial matrix.
  Evidence for the pathway: by similarity
Member: Cytochrome c oxidase subunit 5A, mitochondrial, gene COX5A, UniProt B0VYX4
  Location: Mitochondrion inner membrane; Peripheral membrane protein; Matrix side
  Function: Component of the cytochrome c oxidase, the last enzyme in the mitochondrial electron transport chain which drives oxidative phosphorylation. The respiratory chain contains 3 multisubunit complexes succinate dehydrogenase (complex II, CII), ubiquinol-cytochrome c oxidoreductase (cytochrome b-c1 complex, complex III, CIII) and cytochrome c oxidase (complex IV, CIV), that cooperate to transfer electrons derived from NADH and succinate to molecular oxygen, creating an electrochemical gradient over the inner membrane that drives transmembrane transport and the ATP synthase. Cytochrome c oxidase is the component of the respiratory chain that catalyzes the reduction of oxygen to water. Electrons originating from reduced cytochrome c in the intermembrane space (IMS) are transferred via the dinuclear copper A center (CU(A)) of subunit 2 and heme A of subunit 1 to the active site in subunit 1, a binuclear center (BNC) formed by heme A3 and copper B (CU(B)). The BNC reduces molecular oxygen to 2 water molecules using 4 electrons from cytochrome c in the IMS and 4 protons from the mitochondrial matrix.
  Evidence for the pathway: by similarity
Member: Cytochrome c oxidase subunit 6C, gene COX6C, UniProt Q7YRK3
  Location: Mitochondrion inner membrane; Single-pass membrane protein
  Function: Component of the cytochrome c oxidase, the last enzyme in the mitochondrial electron transport chain which drives oxidative phosphorylation. The respiratory chain contains 3 multisubunit complexes succinate dehydrogenase (complex II, CII), ubiquinol-cytochrome c oxidoreductase (cytochrome b-c1 complex, complex III, CIII) and cytochrome c oxidase (complex IV, CIV), that cooperate to transfer electrons derived from NADH and succinate to molecular oxygen, creating an electrochemical gradient over the inner membrane that drives transmembrane transport and the ATP synthase. Cytochrome c oxidase is the component of the respiratory chain that catalyzes the reduction of oxygen to water. Electrons originating from reduced cytochrome c in the intermembrane space (IMS) are transferred via the dinuclear copper A center (CU(A)) of subunit 2 and heme A of subunit 1 to the active site in subunit 1, a binuclear center (BNC) formed by heme A3 and copper B (CU(B)). The BNC reduces molecular oxygen to 2 water molecules using 4 electrons from cytochrome c in the IMS and 4 protons from the mitochondrial matrix.
  Evidence for the pathway: by similarity
Member: Cytochrome c oxidase subunit 7C, mitochondrial, gene COX7C, UniProt Q8SQ81
  Location: Mitochondrion inner membrane; Single-pass membrane protein
  Function: Component of the cytochrome c oxidase, the last enzyme in the mitochondrial electron transport chain which drives oxidative phosphorylation. The respiratory chain contains 3 multisubunit complexes succinate dehydrogenase (complex II, CII), ubiquinol-cytochrome c oxidoreductase (cytochrome b-c1 complex, complex III, CIII) and cytochrome c oxidase (complex IV, CIV), that cooperate to transfer electrons derived from NADH and succinate to molecular oxygen, creating an electrochemical gradient over the inner membrane that drives transmembrane transport and the ATP synthase. Cytochrome c oxidase is the component of the respiratory chain that catalyzes the reduction of oxygen to water. Electrons originating from reduced cytochrome c in the intermembrane space (IMS) are transferred via the dinuclear copper A center (CU(A)) of subunit 2 and heme A of subunit 1 to the active site in subunit 1, a binuclear center (BNC) formed by heme A3 and copper B (CU(B)). The BNC reduces molecular oxygen to 2 water molecules using 4 electrons from cytochrome c in the IMS and 4 protons from the mitochondrial matrix.
  Evidence for the pathway: by similarity
Member: Cytochrome c oxidase subunit 8A, mitochondrial, gene COX8A, UniProt P60183
  Location: Mitochondrion inner membrane; Single-pass membrane protein
  Function: Component of the cytochrome c oxidase, the last enzyme in the mitochondrial electron transport chain which drives oxidative phosphorylation. The respiratory chain contains 3 multisubunit complexes succinate dehydrogenase (complex II, CII), ubiquinol-cytochrome c oxidoreductase (cytochrome b-c1 complex, complex III, CIII) and cytochrome c oxidase (complex IV, CIV), that cooperate to transfer electrons derived from NADH and succinate to molecular oxygen, creating an electrochemical gradient over the inner membrane that drives transmembrane transport and the ATP synthase. Cytochrome c oxidase is the component of the respiratory chain that catalyzes the reduction of oxygen to water. Electrons originating from reduced cytochrome c in the intermembrane space (IMS) are transferred via the dinuclear copper A center (CU(A)) of subunit 2 and heme A of subunit 1 to the active site in subunit 1, a binuclear center (BNC) formed by heme A3 and copper B (CU(B)). The BNC reduces molecular oxygen to 2 water molecules using 4 electrons from cytochrome c in the IMS and 4 protons from the mitochondrial matrix.
  Evidence for the pathway: by similarity
